A compound

## Properties
  Formula: C17H21NO4
  Exact mass: 303.1471
  Mol weight: 303.35

## Reactions
  1-Methylpyrrolinium + Benzoate <=> this compound (R06727)
  this compound + H2O <=> Ecgonine methyl ester + Benzoate (R06728, EC 3.1.1.1, 3.1.1.84)
  trans-Cinnamate <=> this compound (R06745)
  Ecgonine methyl ester + Benzoyl-CoA <=> this compound + CoA (R08430, EC 2.3.1.334, 2.3.1.-)

## Pathways
  Tropane, piperidine and pyridine alkaloid biosynthesis (map00960)
  Biosynthesis of alkaloids derived from ornithine, lysine and nicotinic acid (map01064)
  Metabolic pathways (map01100)
  Biosynthesis of secondary metabolites (map01110)

## Classification
  Phytochemical compounds > Alkaloids > Alkaloids derived from ornithine > Tropane alkaloids
  Secondary metabolites in pathway maps [br08011.html] > Biosynthetic pathways and modules of secondary metabolites

Name of this compound: Cocaine
KEGG compound C01416
Also called: l-Cocain; beta-Cocain

## Comment
  Same as: D00110

## Cross-references
  CAS: 50-36-2
  PubChem: 4603
  ChEBI: 27958
  KNApSAcK: C00002285
  PDB-CCD: COC[PDBj]
  J-GLOBAL: J43.264D
